Reaction: (2E,6E)-farnesyl-diphosphate diphosphate-lyase [cyclizing, (+)-beta-caryophyllene-forming]
KEGG reaction R09889

## Equation
trans,trans-Farnesyl diphosphate <=> (+)-beta-Caryophyllene + Diphosphate

## Compounds
- Diphosphate (C00013, H4P2O7)
- trans,trans-Farnesyl diphosphate (C00448, C15H28O7P2)
- (+)-beta-Caryophyllene (C19973, C15H24)

## Substrate-product pairs
- trans,trans-Farnesyl diphosphate / (+)-beta-Caryophyllene (RC02179)

## Pathways
- Sesquiterpenoid and triterpenoid biosynthesis (map00909)

## Enzymes
- (+)-beta-caryophyllene synthase (EC 4.2.3.89)

## Orthologs
- (+)-beta-caryophyllene/(+)-caryolan-1-ol synthase (gcoA, K18111)

## Cross-references
- RHEA: 31818
